MNXR110195: menth-8-en-2-ol:NAD+ oxidoreductase

Reaction: NADH + (1R,4R)-dihydrocarvone + H(+) = (1R,2S,4R)-neodihydrocarveol + NAD(+)
Mass and charge balanced.
EC numbers: 1.1.1.296 (dihydrocarveol dehydrogenase)

The same reaction in each source database:
- KEGG R06378 (menth-8-en-2-ol:NAD+ oxidoreductase): (1R,2S,4R)-Neo-dihydrocarveol + NAD+ <=> (1R,4R)-Dihydrocarvone + NADH + H+
- MetaCyc RXN-9392: (+)-neodihydrocarveol + NAD+ => (+)-dihydrocarvone + NADH + H+
- Rhea 32403: (1R,2S,4R)-neodihydrocarveol + NAD(+) = (1R,4R)-dihydrocarvone + NADH + H(+)
- ModelSEED rxn39696 (menth-8-en-2-ol:NAD+ oxidoreductase): NAD + (1R,2S,4R)-Neo-dihydrocarveol = NADH + H+ + (1R,4R)-Dihydrocarvone
